(R)-pantothenate biosynthesis in Pseudothermotoga lettingae (strain ATCC BAA-301 / DSM 14385 / NBRC 107922 / TMO) (Thermotoga lettingae)

Class: Cofactor biosynthesis

Sub-pathway: (R)-pantoate from 3-methyl-2-oxobutanoate
Step 1 of 2: 3-methyl-2-oxobutanoate hydroxymethyltransferase, gene panB (Tlet_0415), UniProt A8F498, EC 2.1.2.11
  (6R)-5,10-methylene-5,6,7,8-tetrahydrofolate + 3-methyl-2-oxobutanoate + H2O = 2-dehydropantoate + (6S)-5,6,7,8-tetrahydrofolate [RHEA:11824]
  Cofactors: Mg(2+)
  Location: Cytoplasm
  Function: Catalyzes the reversible reaction in which hydroxymethyl group from 5,10-methylenetetrahydrofolate is transferred onto alpha-ketoisovalerate to form ketopantoate.
  Evidence for the pathway: by sequence model

Sub-pathway: beta-alanine from L-aspartate
Step 1 of 1: Aspartate 1-decarboxylase, gene panD (Tlet_0872), UniProt A8F5K4, EC 4.1.1.11
  L-aspartate + H(+) = beta-alanine + CO2 [RHEA:19497]
  Cofactors: pyruvate
  Location: Cytoplasm
  Evidence for the pathway: by sequence model

Sub-pathway: (R)-pantothenate from (R)-pantoate and beta-alanine
Step 1 of 1: Pantothenate synthetase, gene panC (Tlet_1666), UniProt A8F7T6, EC 6.3.2.1
  (R)-pantoate + beta-alanine + ATP = (R)-pantothenate + AMP + diphosphate + H(+) [RHEA:10912]
  Location: Cytoplasm
  Evidence for the pathway: by sequence model
